glycolate(in) + H(+)(in) = glycolate(out) + H(+)(out)
Rhea reaction RHEA:29411

Left side:
- glycolate (inside): CHEBI:29805; formula C2H3O3, charge -1; SMILES O=C([O-])CO
- H(+) [hydron] (inside): CHEBI:15378; formula H, charge 1; SMILES [H+]
Right side:
- glycolate (outside): CHEBI:29805; formula C2H3O3, charge -1; SMILES O=C([O-])CO
- H(+) [hydron] (outside): CHEBI:15378; formula H, charge 1; SMILES [H+]
Reaction SMILES (left to right): O=C([O-])CO.[H+]>>O=C([O-])CO.[H+]
Status: approved, transport across a membrane, chemically balanced.
Cross-references: EcoCyc TRANS-RXN-105; MetaCyc TRANS-RXN-105

Enzymes curated in Swiss-Prot (6 proteins, 5 organisms):
- Escherichia coli (strain K12): lldP, L-lactate permease (P33231; physiological direction right-to-left; experimental; PMID:11785976); glcA, Glycolate permease GlcA (Q46839; physiological direction right-to-left; experimental; PMID:11785976)
- Escherichia coli O157:H7: lldP, L-lactate permease (P65254; physiological direction right-to-left; by similarity)
- Escherichia coli O6:H1 (strain CFT073 / ATCC 700928 / UPEC): lldP, L-lactate permease (P65253; physiological direction right-to-left; by similarity)
- Salmonella typhi: lldP, L-lactate permease (Q8Z2E3; physiological direction right-to-left; by similarity)
- Salmonella typhimurium (strain LT2 / SGSC1412 / ATCC 700720): lldP, L-lactate permease (Q8ZL63; physiological direction right-to-left; by similarity)

Literature: PMID:11785976
